Pathway figure: Mucosal immune system in the upper respiratory tract
Paper: Mucosal immune response in biology, disease prevention and treatment. Xiaoxue Zhou, et al. Signal Transduct Target Ther. 2025;10(NA). PMC11707400, F2

Caption: Mucosal immune system in the upper respiratory tract. The mucosal immune system in the airway mainly includes a ciliated epithelial cell layer in which club and goblet cells are the main mucosal secretory cells that secrete mucin and mucosal lipids. Basal cells are epithelial stem cells that renew and supplement epithelial cells. During SARS-CoV-2 invasion, T cells are activated and natural killer cells, macrophages, and neutrophils pass through the endothelial cells of the capillaries to the lamina propria to perform their immune functions. DCs secrete IL-12 to activate Th1 cells, IL-2 and IL-4 to activate Th2 cells respectively. Th1 and Th2 exhibit an antagonistic relationship. IFN-γ secreted by NK cells and Th1 cells can promote cellular antiviral response. Activated Th2 cells play a more important role in the germinal center. IL-6 mainly produced by macrophages and Th2 cells is a significant biomarker for severe COVID-19. The cilia can cross the mucosal layer to contact SARS-CoV-2, and the cilia surface can express angiotensin converting enzyme-2 and transmembrane protease serine 2; thus, they can transport SARS-CoV-2 directly. Ciliary dyneins can transfer SARS-CoV-2 to the cell surface and infect the cells through receptors on the cell surface. After infection, the PAK 1/4 pathway activates the reprogramming of cytoskeletal proteins in the microvilli, making the microvilli longer and larger. Reprogrammed microvilli can extend more viral particles to the mucus layer, which is prone to viral transmission
